TDRD7: pathway-derived functional interactions
Reactome functional interaction network. Organism: Homo sapiens.

TDRD7 is acted on by [expression control] FOXA1.
TDRD7 is functionally linked, without direction, to [same complex, shared input] AURKA, CKAP5, TACC1.